Suppressor of Cytokine Signalling-6 Promotes Neurite Outgrowth via JAK2/STAT5-Mediated Signalling Pathway, Involving Negative Feedback Inhibition
Suppressor of Cytokine Signalling-6 Promotes Neurite Outgrowth via JAK2/STAT5-Mediated Signalling Pathway, Involving Negative Feedback Inhibition. Sakshi Gupta, et al. PLoS One. 2011;6(11):e26674. PMC3219632, F11

Upon IGF-1 stimulation of neural cells, Jak2 is activated which then activates Stat5. Phosphorylated Stat5 dimerizes, translocates to the nucleus and acts as a transcription factor for SOCS6 which in turn promotes differentiation. SOCS6 then binds to IGFR and forms a trio complex with Jak2 leading to the inhibition of further Jak2-Stat5 signalling.

Automatic matches of the figure's words to Homo sapiens gene names (unchecked): IGF1, JAK2, SOCS6
